thyroid hormone metabolism I (via deiodination) (MetaCyc pathway; reactions matched in BKMS-react)

- thyroxine 5-deiodinase (EC 1.21.99.3) [Homo sapiens DIO1, DIO3; Mus musculus Dio1, Dio3]; thyroxine 5'-deiodinase (EC 1.21.99.4) [Homo sapiens DIO1, DIO2; Mus musculus Dio1, Dio2]: 3,3',5-triiodo-L-thyronine + iodide + acceptor + H+ = L-thyroxine + reduced acceptor
   note: natural substrates
   ids: KEGG R03734,R07230; MetaCyc 1.97.1.11-RXN,THYROXINE-DEIODINASE-RXN; SABIO-RK 3494,9212; BRENDA BR47629,BR48042,BS356010,BS356011
- thyroxine 5-deiodinase (EC 1.21.99.3) [Homo sapiens DIO1, DIO3; Mus musculus Dio1, Dio3]; thyroxine 5'-deiodinase (EC 1.21.99.4) [Homo sapiens DIO1, DIO2; Mus musculus Dio1, Dio2]; no enzyme assigned: 3,3',5'-triiodothyronine + AH2 = 3,3'-diiodothyronine + iodide + A + H+
   note: natural substrates
   ids: MetaCyc RXN-10604,RXN-10605,RXN-12034,RXN-12036; SABIO-RK 9653,9839; BRENDA BS356012,BS356013,BS442171
- no enzyme assigned: 3,3'-diiodothyronine + reduced two electron carrier = 3-monoiodothyronine + oxidized electron carrier + iodide + H+
   note: natural substrates, generic
   ids: MetaCyc RXN-12030
- no enzyme assigned: 3-monoiodothyronine + reduced two electron carrier = L-thyronine + oxidized electron carrier + iodide + H+
   note: natural substrates, generic
   ids: MetaCyc RXN-12031
- no enzyme assigned: 3,3'-diiodothyronine + reduced two electron carrier = 3'-monoiodothyronine + oxidized electron carrier + iodide + H+
   note: natural substrates, generic
   ids: MetaCyc RXN-12032
- no enzyme assigned: 3'-monoiodothyronine + reduced two electron carrier = L-thyronine + oxidized electron carrier + iodide + H+
   note: natural substrates, generic
   ids: MetaCyc RXN-12033
- thyroxine 5-deiodinase (EC 1.21.99.3) [Homo sapiens DIO1, DIO3; Mus musculus Dio1, Dio3]: 3,5-diiodothyronine + reduced two electron carrier = 3-monoiodothyronine + oxidized electron carrier + iodide + H+
   note: natural substrates, generic
   ids: MetaCyc RXN-12035
- thyroxine 5'-deiodinase (EC 1.21.99.4) [Homo sapiens DIO1, DIO2; Mus musculus Dio1, Dio2]: 3,5'-diiodothyronine + reduced two electron carrier = 3'-monoiodothyronine + oxidized electron carrier + iodide + H+
   note: natural substrates, generic
   ids: MetaCyc RXN-12037
Gene names in square brackets are Swiss-Prot proteins with that EC number.